CTP biosynthesis via de novo pathway in Alcanivorax borkumensis (strain ATCC 700651 / DSM 11573 / NCIMB 13689 / SK2)

Class: Pyrimidine metabolism

Sub-pathway: UDP from UMP (UMPK route)
Step 1 of 1: Uridylate kinase, gene pyrH (ABO_1145), UniProt Q0VQF5, EC 2.7.4.22
  UMP + ATP = UDP + ADP [RHEA:24400]
  Regulation: Allosterically activated by GTP. Inhibited by UTP.
  Location: Cytoplasm
  Evidence for the pathway: by sequence model

Sub-pathway: CTP from UDP
Step 2 of 2: CTP synthase, gene pyrG (ABO_1162), UniProt Q0VQD8, EC 6.3.4.2
  UTP + L-glutamine + ATP + H2O = CTP + L-glutamate + ADP + phosphate + 2 H(+) [RHEA:26426]
  L-glutamine + H2O = L-glutamate + NH4(+) [RHEA:15889]
  UTP + NH4(+) + ATP = CTP + ADP + phosphate + 2 H(+) [RHEA:16597]
  Regulation: Allosterically activated by GTP, when glutamine is the substrate; GTP has no effect on the reaction when ammonia is the substrate. The allosteric effector GTP functions by stabilizing the protein conformation that binds the tetrahedral intermediate(s) formed during glutamine hydrolysis. Inhibited by the product CTP, via allosteric rather than competitive inhibition.
  Evidence for the pathway: by sequence model
